Type: protein
Organism: Homo sapiens

Targets:
[this protein] up-regulates ECM_disassembly (phenotype) (indirect). PMID 17318226
[this protein] down-regulates ECM (stimulus) (indirect). PMID 17318226

Regulator: MMP15
Identifier: P51511
Protein name: Matrix metalloproteinase-15